Relations of Homo sapiens SLC12A3 in Recon X, through Pathway Commons
Pathway Commons derived these pairs by rule from the database's reactions. Any PMIDs belong to those reactions, and may not test the pair.

SLC12A3 catalyses a step that follows the step catalysed by ATP1A1 [PMID 2430951, 2477373, 2559024, 2838329, 8528245, 8670281 and 16 more]; ATP1A2 [PMID 2430951, 2477373, 2559024, 2838329, 8528245, 8670281 and 16 more]; ATP1A3 [PMID 2430951, 2477373, 2559024, 2838329, 8528245, 8670281 and 16 more]; ATP1A4 [PMID 2430951, 2477373, 2559024, 2838329, 8528245, 8670281 and 16 more]; ATP1B1 [PMID 2430951, 2477373, 2559024, 2838329, 8528245, 8670281 and 16 more]; ATP1B2 [PMID 2430951, 2477373, 2559024, 2838329, 8528245, 8670281 and 16 more]; ATP1B3 [PMID 2430951, 2477373, 2559024, 2838329, 8528245, 8670281 and 16 more]; ATP1B4 [PMID 8528245, 8670281, 8812482, 8833915, 9159180, 10456317 and 1 more]; LPO [PMID 8528245, 8670281, 8812482, 10753880, 12739168]; SLC12A1 [PMID 7629105, 8528245, 8640224, 8670281, 8812482, 10617769 and 2 more]; SLC12A4 [PMID 8528245, 8663127, 8670281, 8812482, 10187864, 10347194 and 8 more]; SLC12A5 [PMID 8528245, 8663127, 8670281, 8812482, 10187864, 10347194 and 8 more]; SLC12A6 [PMID 8528245, 8663127, 8670281, 8812482, 10187864, 10347194 and 8 more]; SLC12A7 [PMID 8528245, 8663127, 8670281, 8812482, 10187864, 10347194 and 8 more]; SLC13A1 [PMID 8528245, 8670281, 8812482, 10811962, 11161786, 12739168]; SLC13A2 [PMID 8528245, 8670281, 8812482, 8946005, 8967342, 12177002 and 2 more]; SLC13A3 [PMID 8528245, 8670281, 8812482, 10099705, 10794676, 12739168]; SLC13A4 [PMID 8528245, 8670281, 8812482, 10535998, 12739168, 15607730]; SLC13A5 [PMID 8528245, 8670281, 8812482, 8946005, 8967342, 12177002 and 2 more]; SLC17A1 [PMID 8528245, 8670281, 8812482, 8815811, 12739168, 12750889 and 2 more]; SLC17A2 [PMID 8528245, 8670281, 8812482, 8815811, 12739168, 12750889 and 2 more]; SLC17A3 [PMID 8528245, 8670281, 8812482, 8815811, 12739168, 12750889 and 2 more]; SLC17A4 [PMID 8528245, 8670281, 8812482, 8815811, 12739168, 12750889 and 2 more]; SLC20A1 [PMID 8528245, 8670281, 8812482, 8815811, 12739168, 12750889 and 2 more]; SLC23A1 [PMID 8528245, 8670281, 8812482, 10471399, 10556483, 10556521 and 3 more].
SLC12A3 catalyses a step that follows the step catalysed by SLC24A2 [PMID 8528245, 8670281, 8812482, 9478004, 10484410, 10662833 and 4 more]; SLC24A3 [PMID 8528245, 8670281, 8812482, 9478004, 10484410, 10662833 and 4 more]; SLC27A2 [PMID 8528245, 8670281, 8812482, 10479480, 12739168, 12856180 and 1 more]; SLC27A3 [PMID 8528245, 8670281, 8812482, 9878842, 12739168, 12856180 and 1 more]; SLC27A4 [PMID 8528245, 8670281, 8812482, 9878842, 12739168, 12856180 and 1 more]; SLC27A5 [PMID 8528245, 8670281, 8812482, 10479480, 12739168, 12856180 and 1 more]; SLC34A2 [PMID 8528245, 8670281, 8812482, 8815811, 12739168, 12750889 and 2 more]; SLC34A3 [PMID 8528245, 8670281, 8812482, 8815811, 12739168, 12750889 and 2 more]; SLC38A3 [PMID 8528245, 8670281, 8812482, 10823827, 12739168, 12845534 and 1 more]; SLC38A5 [PMID 8528245, 8670281, 8812482, 10823827, 12739168, 12845534 and 1 more]; SLC4A1 [PMID 8528245, 8670281, 8812482, 11302728, 12027221, 12739168 and 1 more]; SLC4A10 [PMID 8528245, 8670281, 8812482, 10362779, 12739168, 14722772 and 3 more]; SLC4A2 [PMID 8528245, 8670281, 8812482, 11302728, 12027221, 12739168 and 1 more]; SLC4A7 [PMID 8528245, 8670281, 8812482, 9235899, 9651366, 10347222 and 12 more]; SLC4A8 [PMID 8528245, 8670281, 8812482, 10362779, 12739168, 14722772 and 3 more]; SLC4A9 [PMID 8528245, 8670281, 8812482, 9235899, 9651366, 10347222 and 12 more]; SLC5A1 [PMID 1372904, 2490366, 7537337, 7789985, 8063771, 8528245 and 12 more]; SLC5A10 [PMID 1372904, 1415574, 7537337, 7789985, 8282810, 8528245 and 7 more]; SLC5A11 [PMID 1372904, 7537337, 7789985, 8528245, 8670281, 8812482 and 5 more]; SLC5A12 [PMID 1372904, 1415574, 7537337, 7789985, 8282810, 8528245 and 7 more]; SLC5A2 [PMID 1372904, 1415574, 7537337, 7789985, 8282810, 8528245 and 7 more]; SLC5A3 [PMID 1372904, 1415574, 2490366, 7537337, 7789985, 8063771 and 18 more]; SLC5A5 [PMID 1372904, 2490366, 7537337, 7789985, 8063771, 8528245 and 12 more]; SLC5A7 [PMID 8528245, 8670281, 8812482, 11027560, 11068039, 12675135 and 1 more]; SLC5A9 [PMID 1372904, 1415574, 7537337, 7789985, 8282810, 8528245 and 8 more].
SLC12A3 catalyses a step that follows the step catalysed by SLC6A1 [PMID 8528245, 8670281, 8812482, 12719981, 12739168]; SLC6A11 [PMID 8528245, 8670281, 8812482, 12719981, 12739168]; SLC6A12 [PMID 8528245, 8670281, 8812482, 12719981, 12739168]; SLC6A13 [PMID 8528245, 8670281, 8812482, 12719981, 12739168]; SLC6A2 [PMID 8528245, 8670281, 8812482, 12719981, 12739168]; SLC6A3 [PMID 8528245, 8670281, 8812482, 12719981, 12739168]; SLC6A4 [PMID 8528245, 8670281, 8812482, 12719981, 12739168]; SLC6A5 [PMID 8528245, 8670281, 8812482, 12719981, 12739168]; SLC6A6 [PMID 8528245, 8670281, 8812482, 12719981, 12739168]; SLC6A7 [PMID 8528245, 8670281, 8812482, 12719981, 12739168]; SLC6A8 [PMID 8528245, 8670281, 8812482, 12719981, 12739168]; SLC7A9 [PMID 8528245, 8670281, 8812482, 12739168, 12811560]; SLC8A2 [PMID 2484986, 8528245, 8670281, 8812482, 12406570, 12739168]; SLC9A1 [PMID 2536298, 2581505, 7631746, 7759094, 8199403, 8528245 and 7 more]; SLC9A2 [PMID 2536298, 2581505, 7631746, 7759094, 8199403, 8528245 and 7 more]; SLC9A3 [PMID 2536298, 2581505, 7631746, 7759094, 8199403, 8528245 and 7 more]; SLC9A4 [PMID 2536298, 2581505, 7631746, 7759094, 8199403, 8528245 and 7 more].
SLC12A3 catalyses a step that precedes the step catalysed by ATP1A1 [PMID 2430951, 2477373, 2559024, 2838329, 8528245, 8670281 and 14 more]; ATP1A2 [PMID 2430951, 2477373, 2559024, 2838329, 8528245, 8670281 and 14 more]; ATP1A3 [PMID 2430951, 2477373, 2559024, 2838329, 8528245, 8670281 and 14 more]; ATP1A4 [PMID 2430951, 2477373, 2559024, 2838329, 8528245, 8670281 and 14 more]; ATP1B1 [PMID 2430951, 2477373, 2559024, 2838329, 8528245, 8670281 and 14 more]; ATP1B2 [PMID 2430951, 2477373, 2559024, 2838329, 8528245, 8670281 and 14 more]; ATP1B3 [PMID 2430951, 2477373, 2559024, 2838329, 8528245, 8670281 and 14 more]; ATP1B4 [PMID 8528245, 8670281, 8812482, 8833915, 9159180, 10456317 and 1 more]; PRDX6 [PMID 8528245, 8670281, 8812482, 10753880, 12739168]; SLC12A1 [PMID 7629105, 8528245, 8640224, 8670281, 8812482, 10617769 and 2 more]; SLC12A4 [PMID 8528245, 8663127, 8670281, 8812482, 10187864, 10347194 and 6 more]; SLC12A5 [PMID 8528245, 8663127, 8670281, 8812482, 10187864, 10347194 and 6 more]; SLC12A6 [PMID 8528245, 8663127, 8670281, 8812482, 10187864, 10347194 and 7 more]; SLC12A7 [PMID 8528245, 8663127, 8670281, 8812482, 10187864, 10347194 and 6 more]; SLC13A1 [PMID 8528245, 8670281, 8812482, 10811962, 11161786, 12739168]; SLC13A2 [PMID 8528245, 8670281, 8812482, 8946005, 8967342, 12177002 and 2 more]; SLC13A3 [PMID 8528245, 8670281, 8812482, 10099705, 10794676, 12739168]; SLC13A4 [PMID 8528245, 8670281, 8812482, 10535998, 12739168, 15607730]; SLC13A5 [PMID 8528245, 8670281, 8812482, 8946005, 8967342, 12177002 and 2 more]; SLC17A1 [PMID 8528245, 8670281, 8812482, 8815811, 12739168, 12750889 and 2 more]; SLC17A2 [PMID 8528245, 8670281, 8812482, 8815811, 12739168, 12750889 and 2 more]; SLC17A3 [PMID 8528245, 8670281, 8812482, 8815811, 12739168, 12750889 and 3 more]; SLC17A4 [PMID 8528245, 8670281, 8812482, 8815811, 12739168, 12750889 and 2 more]; SLC20A1 [PMID 8528245, 8670281, 8812482, 8815811, 12739168, 12750889 and 2 more]; SLC23A1 [PMID 8528245, 8670281, 8812482, 10471399, 10556483, 10556521 and 3 more].
SLC12A3 catalyses a step that precedes the step catalysed by SLC24A2 [PMID 8528245, 8670281, 8812482, 9478004, 10484410, 10662833 and 4 more]; SLC24A3 [PMID 8528245, 8670281, 8812482, 9478004, 10484410, 10662833 and 4 more]; SLC27A2 [PMID 8528245, 8670281, 8812482, 10479480, 12739168, 12856180 and 1 more]; SLC27A3 [PMID 8528245, 8670281, 8812482, 9878842, 12739168, 12856180 and 1 more]; SLC27A4 [PMID 8528245, 8670281, 8812482, 9878842, 12739168, 12856180 and 1 more]; SLC27A5 [PMID 8528245, 8670281, 8812482, 10479480, 12739168, 12856180 and 1 more]; SLC34A2 [PMID 8528245, 8670281, 8812482, 8815811, 12739168, 12750889 and 2 more]; SLC34A3 [PMID 8528245, 8670281, 8812482, 8815811, 12739168, 12750889 and 2 more]; SLC38A3 [PMID 8528245, 8670281, 8812482, 10823827, 12739168, 12845534 and 1 more]; SLC38A5 [PMID 8528245, 8670281, 8812482, 10823827, 12739168, 12845534 and 1 more]; SLC4A1 [PMID 8528245, 8670281, 8812482, 11302728, 12027221, 12739168 and 1 more]; SLC4A10 [PMID 8528245, 8670281, 8812482, 10362779, 12739168, 14722772 and 1 more]; SLC4A2 [PMID 8528245, 8670281, 8812482, 11302728, 12027221, 12739168 and 1 more]; SLC4A7 [PMID 8528245, 8670281, 8812482, 9235899, 9651366, 10347222 and 10 more]; SLC4A8 [PMID 8528245, 8670281, 8812482, 10362779, 12739168, 14722772 and 1 more]; SLC4A9 [PMID 8528245, 8670281, 8812482, 9235899, 9651366, 10347222 and 10 more]; SLC5A1 [PMID 1372904, 2490366, 7537337, 7789985, 8063771, 8528245 and 12 more]; SLC5A10 [PMID 1372904, 1415574, 7537337, 7789985, 8282810, 8528245 and 7 more]; SLC5A11 [PMID 1372904, 7537337, 7789985, 8528245, 8670281, 8812482 and 5 more]; SLC5A12 [PMID 1372904, 1415574, 7537337, 7789985, 8282810, 8528245 and 7 more]; SLC5A2 [PMID 1372904, 1415574, 7537337, 7789985, 8282810, 8528245 and 7 more]; SLC5A3 [PMID 1372904, 1415574, 2490366, 7537337, 7789985, 8063771 and 18 more]; SLC5A5 [PMID 1372904, 2490366, 7537337, 7789985, 8063771, 8528245 and 12 more]; SLC5A7 [PMID 8528245, 8670281, 8812482, 11027560, 11068039, 12675135 and 1 more]; SLC5A9 [PMID 1372904, 1415574, 7537337, 7789985, 8282810, 8528245 and 8 more].
SLC12A3 catalyses a step that precedes the step catalysed by SLC6A1 [PMID 8528245, 8670281, 8812482, 12719981, 12739168]; SLC6A11 [PMID 8528245, 8670281, 8812482, 12719981, 12739168]; SLC6A12 [PMID 8528245, 8670281, 8812482, 12719981, 12739168]; SLC6A13 [PMID 8528245, 8670281, 8812482, 12719981, 12739168]; SLC6A2 [PMID 8528245, 8670281, 8812482, 12719981, 12739168]; SLC6A3 [PMID 8528245, 8670281, 8812482, 12719981, 12739168]; SLC6A4 [PMID 8528245, 8670281, 8812482, 12719981, 12739168]; SLC6A5 [PMID 8528245, 8670281, 8812482, 12719981, 12739168]; SLC6A6 [PMID 8010975, 8528245, 8670281, 8812482, 12719981, 12739168]; SLC6A7 [PMID 8528245, 8670281, 8812482, 12719981, 12739168]; SLC6A8 [PMID 8528245, 8670281, 8812482, 12719981, 12739168]; SLC7A9 [PMID 8528245, 8670281, 8812482, 12739168, 12811560]; SLC8A2 [PMID 2484986, 8528245, 8670281, 8812482, 12406570, 12739168]; SLC9A1 [PMID 2536298, 2581505, 7631746, 7759094, 8199403, 8528245 and 7 more]; SLC9A2 [PMID 2536298, 2581505, 7631746, 7759094, 8199403, 8528245 and 7 more]; SLC9A3 [PMID 2536298, 2581505, 7631746, 7759094, 8199403, 8528245 and 7 more]; SLC9A4 [PMID 2536298, 2581505, 7631746, 7759094, 8199403, 8528245 and 7 more]; SLC9A7 [PMID 8528245, 8670281, 8812482, 11279194, 11940519, 12739168 and 1 more]; SLC9A8 [PMID 8528245, 8670281, 8812482, 11279194, 12739168, 15522866].
SLC12A3 controls transport of the chemical Sodium [PMID 8528245, 8670281, 8812482, 12739168]; chloride [PMID 8528245, 8670281, 8812482, 12739168].